2,4,5,2',5'-pentachlorobiphenyl (part 1 of 17)
Mus musculus, Comparative Toxicogenomics Database, MeSH C009828

2,4,5,2',5'-pentachlorobiphenyl results in decreased expression of protein:
- Aqp3 (PMID 39793953)
- Bcl2 (PMID 21291966)

2,4,5,2',5'-pentachlorobiphenyl results in increased expression of protein:
- Bax, Casp3 (PMID 21291966)

2,4,5,2',5'-pentachlorobiphenyl affects the cleavage of protein:
- Bcl2 (PMID 25659934)

2,4,5,2',5'-pentachlorobiphenyl results in increased cleavage of protein:
- Casp3 (PMID 21291966)

Interactions in context:
- [2,4,4'-trichlorobiphenyl co-treated with 2,5,2',5'-tetrachlorobiphenyl co-treated with 2,4,5,2',5'-pentachlorobiphenyl co-treated with 2,2',3',4,4',5-hexachlorobiphenyl co-treated with 2,4,5,2',4',5'-hexachlorobiphenyl co-treated with PCB 180] results in increased expression of ABCA13 mRNA (PMID 25510870)
- [2,4,4'-trichlorobiphenyl co-treated with 2,5,2',5'-tetrachlorobiphenyl co-treated with 2,4,5,2',5'-pentachlorobiphenyl co-treated with 2,2',3',4,4',5-hexachlorobiphenyl co-treated with 2,4,5,2',4',5'-hexachlorobiphenyl co-treated with PCB 180] results in decreased expression of ABCA8A mRNA (PMID 25510870)
- [2,4,4'-trichlorobiphenyl co-treated with 2,5,2',5'-tetrachlorobiphenyl co-treated with 2,4,5,2',5'-pentachlorobiphenyl co-treated with 2,2',3',4,4',5-hexachlorobiphenyl co-treated with 2,4,5,2',4',5'-hexachlorobiphenyl co-treated with PCB 180] results in increased expression of ABCB1A mRNA (PMID 25510870)
- [2,4,4'-trichlorobiphenyl co-treated with 2,5,2',5'-tetrachlorobiphenyl co-treated with 2,4,5,2',5'-pentachlorobiphenyl co-treated with 2,2',3',4,4',5-hexachlorobiphenyl co-treated with 2,4,5,2',4',5'-hexachlorobiphenyl co-treated with PCB 180] results in decreased expression of ABCC2 mRNA (PMID 25510870)
- [2,4,4'-trichlorobiphenyl co-treated with 2,5,2',5'-tetrachlorobiphenyl co-treated with 2,4,5,2',5'-pentachlorobiphenyl co-treated with 2,2',3',4,4',5-hexachlorobiphenyl co-treated with 2,4,5,2',4',5'-hexachlorobiphenyl co-treated with PCB 180] results in decreased expression of ABCG5 mRNA (PMID 25510870)
- [2,4,4'-trichlorobiphenyl co-treated with 2,5,2',5'-tetrachlorobiphenyl co-treated with 2,4,5,2',5'-pentachlorobiphenyl co-treated with 2,2',3',4,4',5-hexachlorobiphenyl co-treated with 2,4,5,2',4',5'-hexachlorobiphenyl co-treated with PCB 180] results in decreased expression of ABHD1 mRNA (PMID 25510870)
- [2,4,4'-trichlorobiphenyl co-treated with 2,5,2',5'-tetrachlorobiphenyl co-treated with 2,4,5,2',5'-pentachlorobiphenyl co-treated with 2,2',3',4,4',5-hexachlorobiphenyl co-treated with 2,4,5,2',4',5'-hexachlorobiphenyl co-treated with PCB 180] results in decreased expression of ABLIM1 mRNA (PMID 25510870)
- [2,4,4'-trichlorobiphenyl co-treated with 2,5,2',5'-tetrachlorobiphenyl co-treated with 2,4,5,2',5'-pentachlorobiphenyl co-treated with 2,2',3',4,4',5-hexachlorobiphenyl co-treated with 2,4,5,2',4',5'-hexachlorobiphenyl co-treated with PCB 180] results in decreased expression of ABR mRNA (PMID 25510870)
- [2,4,4'-trichlorobiphenyl co-treated with 2,5,2',5'-tetrachlorobiphenyl co-treated with 2,4,5,2',5'-pentachlorobiphenyl co-treated with 2,2',3',4,4',5-hexachlorobiphenyl co-treated with 2,4,5,2',4',5'-hexachlorobiphenyl co-treated with PCB 180] results in decreased expression of ACACB mRNA (PMID 25510870)
- [2,4,4'-trichlorobiphenyl co-treated with 2,5,2',5'-tetrachlorobiphenyl co-treated with 2,4,5,2',5'-pentachlorobiphenyl co-treated with 2,2',3',4,4',5-hexachlorobiphenyl co-treated with 2,4,5,2',4',5'-hexachlorobiphenyl co-treated with PCB 180] results in decreased expression of ACER1 mRNA (PMID 25510870)
- [2,4,4'-trichlorobiphenyl co-treated with 2,5,2',5'-tetrachlorobiphenyl co-treated with 2,4,5,2',5'-pentachlorobiphenyl co-treated with 2,2',3',4,4',5-hexachlorobiphenyl co-treated with 2,4,5,2',4',5'-hexachlorobiphenyl co-treated with PCB 180] results in decreased expression of ACOT4 mRNA (PMID 25510870)
- [2,4,4'-trichlorobiphenyl co-treated with 2,5,2',5'-tetrachlorobiphenyl co-treated with 2,4,5,2',5'-pentachlorobiphenyl co-treated with 2,2',3',4,4',5-hexachlorobiphenyl co-treated with 2,4,5,2',4',5'-hexachlorobiphenyl co-treated with PCB 180] results in decreased expression of ACOX3 mRNA (PMID 25510870)
- [2,4,4'-trichlorobiphenyl co-treated with 2,5,2',5'-tetrachlorobiphenyl co-treated with 2,4,5,2',5'-pentachlorobiphenyl co-treated with 2,2',3',4,4',5-hexachlorobiphenyl co-treated with 2,4,5,2',4',5'-hexachlorobiphenyl co-treated with PCB 180] results in decreased expression of ACP7 mRNA (PMID 25510870)
- [2,4,4'-trichlorobiphenyl co-treated with 2,5,2',5'-tetrachlorobiphenyl co-treated with 2,4,5,2',5'-pentachlorobiphenyl co-treated with 2,2',3',4,4',5-hexachlorobiphenyl co-treated with 2,4,5,2',4',5'-hexachlorobiphenyl co-treated with PCB 180] results in increased expression of ACRBP mRNA (PMID 25510870)
- [2,4,4'-trichlorobiphenyl co-treated with 2,5,2',5'-tetrachlorobiphenyl co-treated with 2,4,5,2',5'-pentachlorobiphenyl co-treated with 2,2',3',4,4',5-hexachlorobiphenyl co-treated with 2,4,5,2',4',5'-hexachlorobiphenyl co-treated with PCB 180] results in decreased expression of ACSL6 mRNA (PMID 25510870)
- [2,4,4'-trichlorobiphenyl co-treated with 2,5,2',5'-tetrachlorobiphenyl co-treated with 2,4,5,2',5'-pentachlorobiphenyl co-treated with 2,2',3',4,4',5-hexachlorobiphenyl co-treated with 2,4,5,2',4',5'-hexachlorobiphenyl co-treated with PCB 180] results in decreased expression of ACSS3 mRNA (PMID 25510870)
- [2,4,4'-trichlorobiphenyl co-treated with 2,5,2',5'-tetrachlorobiphenyl co-treated with 2,4,5,2',5'-pentachlorobiphenyl co-treated with 2,2',3',4,4',5-hexachlorobiphenyl co-treated with 2,4,5,2',4',5'-hexachlorobiphenyl co-treated with PCB 180] results in increased expression of ACTBL2 mRNA (PMID 25510870)
- [2,4,4'-trichlorobiphenyl co-treated with 2,5,2',5'-tetrachlorobiphenyl co-treated with 2,4,5,2',5'-pentachlorobiphenyl co-treated with 2,2',3',4,4',5-hexachlorobiphenyl co-treated with 2,4,5,2',4',5'-hexachlorobiphenyl co-treated with PCB 180] results in increased expression of ACTC1 mRNA (PMID 25510870)
- [2,4,4'-trichlorobiphenyl co-treated with 2,5,2',5'-tetrachlorobiphenyl co-treated with 2,4,5,2',5'-pentachlorobiphenyl co-treated with 2,2',3',4,4',5-hexachlorobiphenyl co-treated with 2,4,5,2',4',5'-hexachlorobiphenyl co-treated with PCB 180] results in decreased expression of ACTR3B mRNA (PMID 25510870)
- [2,4,4'-trichlorobiphenyl co-treated with 2,5,2',5'-tetrachlorobiphenyl co-treated with 2,4,5,2',5'-pentachlorobiphenyl co-treated with 2,2',3',4,4',5-hexachlorobiphenyl co-treated with 2,4,5,2',4',5'-hexachlorobiphenyl co-treated with PCB 180] results in increased expression of ACVR2B mRNA (PMID 25510870)
- [2,4,4'-trichlorobiphenyl co-treated with 2,5,2',5'-tetrachlorobiphenyl co-treated with 2,4,5,2',5'-pentachlorobiphenyl co-treated with 2,2',3',4,4',5-hexachlorobiphenyl co-treated with 2,4,5,2',4',5'-hexachlorobiphenyl co-treated with PCB 180] results in decreased expression of ADAM12 mRNA (PMID 25510870)
- [2,4,4'-trichlorobiphenyl co-treated with 2,5,2',5'-tetrachlorobiphenyl co-treated with 2,4,5,2',5'-pentachlorobiphenyl co-treated with 2,2',3',4,4',5-hexachlorobiphenyl co-treated with 2,4,5,2',4',5'-hexachlorobiphenyl co-treated with PCB 180] results in decreased expression of ADAM22 mRNA (PMID 25510870)
- [2,4,4'-trichlorobiphenyl co-treated with 2,5,2',5'-tetrachlorobiphenyl co-treated with 2,4,5,2',5'-pentachlorobiphenyl co-treated with 2,2',3',4,4',5-hexachlorobiphenyl co-treated with 2,4,5,2',4',5'-hexachlorobiphenyl co-treated with PCB 180] results in decreased expression of ADAM25 mRNA (PMID 25510870)
- [2,4,4'-trichlorobiphenyl co-treated with 2,5,2',5'-tetrachlorobiphenyl co-treated with 2,4,5,2',5'-pentachlorobiphenyl co-treated with 2,2',3',4,4',5-hexachlorobiphenyl co-treated with 2,4,5,2',4',5'-hexachlorobiphenyl co-treated with PCB 180] results in decreased expression of ADAM32 mRNA (PMID 25510870)
- [2,4,4'-trichlorobiphenyl co-treated with 2,5,2',5'-tetrachlorobiphenyl co-treated with 2,4,5,2',5'-pentachlorobiphenyl co-treated with 2,2',3',4,4',5-hexachlorobiphenyl co-treated with 2,4,5,2',4',5'-hexachlorobiphenyl co-treated with PCB 180] results in increased expression of ADAM8 mRNA (PMID 25510870)
- [2,4,4'-trichlorobiphenyl co-treated with 2,5,2',5'-tetrachlorobiphenyl co-treated with 2,4,5,2',5'-pentachlorobiphenyl co-treated with 2,2',3',4,4',5-hexachlorobiphenyl co-treated with 2,4,5,2',4',5'-hexachlorobiphenyl co-treated with PCB 180] results in increased expression of ADAMTS7 mRNA (PMID 25510870)
- [2,4,4'-trichlorobiphenyl co-treated with 2,5,2',5'-tetrachlorobiphenyl co-treated with 2,4,5,2',5'-pentachlorobiphenyl co-treated with 2,2',3',4,4',5-hexachlorobiphenyl co-treated with 2,4,5,2',4',5'-hexachlorobiphenyl co-treated with PCB 180] results in decreased expression of ADAT2 mRNA (PMID 25510870)
- [2,4,4'-trichlorobiphenyl co-treated with 2,5,2',5'-tetrachlorobiphenyl co-treated with 2,4,5,2',5'-pentachlorobiphenyl co-treated with 2,2',3',4,4',5-hexachlorobiphenyl co-treated with 2,4,5,2',4',5'-hexachlorobiphenyl co-treated with PCB 180] results in decreased expression of ADCY10 mRNA (PMID 25510870)
- [2,4,4'-trichlorobiphenyl co-treated with 2,5,2',5'-tetrachlorobiphenyl co-treated with 2,4,5,2',5'-pentachlorobiphenyl co-treated with 2,2',3',4,4',5-hexachlorobiphenyl co-treated with 2,4,5,2',4',5'-hexachlorobiphenyl co-treated with PCB 180] results in increased expression of ADGRF5 mRNA (PMID 25510870)
- [2,4,4'-trichlorobiphenyl co-treated with 2,5,2',5'-tetrachlorobiphenyl co-treated with 2,4,5,2',5'-pentachlorobiphenyl co-treated with 2,2',3',4,4',5-hexachlorobiphenyl co-treated with 2,4,5,2',4',5'-hexachlorobiphenyl co-treated with PCB 180] results in decreased expression of ADGRG3 mRNA (PMID 25510870)
- [2,4,4'-trichlorobiphenyl co-treated with 2,5,2',5'-tetrachlorobiphenyl co-treated with 2,4,5,2',5'-pentachlorobiphenyl co-treated with 2,2',3',4,4',5-hexachlorobiphenyl co-treated with 2,4,5,2',4',5'-hexachlorobiphenyl co-treated with PCB 180] results in increased expression of ADGRL4 mRNA (PMID 25510870)
- [2,4,4'-trichlorobiphenyl co-treated with 2,5,2',5'-tetrachlorobiphenyl co-treated with 2,4,5,2',5'-pentachlorobiphenyl co-treated with 2,2',3',4,4',5-hexachlorobiphenyl co-treated with 2,4,5,2',4',5'-hexachlorobiphenyl co-treated with PCB 180] results in decreased expression of ADHFE1 mRNA (PMID 25510870)
- [2,4,4'-trichlorobiphenyl co-treated with 2,5,2',5'-tetrachlorobiphenyl co-treated with 2,4,5,2',5'-pentachlorobiphenyl co-treated with 2,2',3',4,4',5-hexachlorobiphenyl co-treated with 2,4,5,2',4',5'-hexachlorobiphenyl co-treated with PCB 180] results in increased expression of ADIPOQ mRNA (PMID 25510870)
- [2,4,4'-trichlorobiphenyl co-treated with 2,5,2',5'-tetrachlorobiphenyl co-treated with 2,4,5,2',5'-pentachlorobiphenyl co-treated with 2,2',3',4,4',5-hexachlorobiphenyl co-treated with 2,4,5,2',4',5'-hexachlorobiphenyl co-treated with PCB 180] results in decreased expression of ADM2 mRNA (PMID 25510870)
- [2,4,4'-trichlorobiphenyl co-treated with 2,5,2',5'-tetrachlorobiphenyl co-treated with 2,4,5,2',5'-pentachlorobiphenyl co-treated with 2,2',3',4,4',5-hexachlorobiphenyl co-treated with 2,4,5,2',4',5'-hexachlorobiphenyl co-treated with PCB 180] results in increased expression of AFAP1 mRNA (PMID 25510870)
- [2,4,4'-trichlorobiphenyl co-treated with 2,5,2',5'-tetrachlorobiphenyl co-treated with 2,4,5,2',5'-pentachlorobiphenyl co-treated with 2,2',3',4,4',5-hexachlorobiphenyl co-treated with 2,4,5,2',4',5'-hexachlorobiphenyl co-treated with PCB 180] results in decreased expression of AGAP2 mRNA (PMID 25510870)
- [2,4,4'-trichlorobiphenyl co-treated with 2,5,2',5'-tetrachlorobiphenyl co-treated with 2,4,5,2',5'-pentachlorobiphenyl co-treated with 2,2',3',4,4',5-hexachlorobiphenyl co-treated with 2,4,5,2',4',5'-hexachlorobiphenyl co-treated with PCB 180] results in decreased expression of AGBL2 mRNA (PMID 25510870)
- [2,4,4'-trichlorobiphenyl co-treated with 2,5,2',5'-tetrachlorobiphenyl co-treated with 2,4,5,2',5'-pentachlorobiphenyl co-treated with 2,2',3',4,4',5-hexachlorobiphenyl co-treated with 2,4,5,2',4',5'-hexachlorobiphenyl co-treated with PCB 180] results in increased expression of AGO4 mRNA (PMID 25510870)
- [2,4,4'-trichlorobiphenyl co-treated with 2,5,2',5'-tetrachlorobiphenyl co-treated with 2,4,5,2',5'-pentachlorobiphenyl co-treated with 2,2',3',4,4',5-hexachlorobiphenyl co-treated with 2,4,5,2',4',5'-hexachlorobiphenyl co-treated with PCB 180] results in increased expression of AGTR1A mRNA (PMID 25510870)
- [2,4,4'-trichlorobiphenyl co-treated with 2,5,2',5'-tetrachlorobiphenyl co-treated with 2,4,5,2',5'-pentachlorobiphenyl co-treated with 2,2',3',4,4',5-hexachlorobiphenyl co-treated with 2,4,5,2',4',5'-hexachlorobiphenyl co-treated with PCB 180] results in decreased expression of AGXT2 mRNA (PMID 25510870)
- [2,4,4'-trichlorobiphenyl co-treated with 2,5,2',5'-tetrachlorobiphenyl co-treated with 2,4,5,2',5'-pentachlorobiphenyl co-treated with 2,2',3',4,4',5-hexachlorobiphenyl co-treated with 2,4,5,2',4',5'-hexachlorobiphenyl co-treated with PCB 180] results in increased expression of AHCY mRNA (PMID 25510870)
- [2,4,4'-trichlorobiphenyl co-treated with 2,5,2',5'-tetrachlorobiphenyl co-treated with 2,4,5,2',5'-pentachlorobiphenyl co-treated with 2,2',3',4,4',5-hexachlorobiphenyl co-treated with 2,4,5,2',4',5'-hexachlorobiphenyl co-treated with PCB 180] results in decreased expression of AIPL1 mRNA (PMID 25510870)
- [2,4,4'-trichlorobiphenyl co-treated with 2,5,2',5'-tetrachlorobiphenyl co-treated with 2,4,5,2',5'-pentachlorobiphenyl co-treated with 2,2',3',4,4',5-hexachlorobiphenyl co-treated with 2,4,5,2',4',5'-hexachlorobiphenyl co-treated with PCB 180] results in decreased expression of AJAP1 mRNA (PMID 25510870)
- [2,4,4'-trichlorobiphenyl co-treated with 2,5,2',5'-tetrachlorobiphenyl co-treated with 2,4,5,2',5'-pentachlorobiphenyl co-treated with 2,2',3',4,4',5-hexachlorobiphenyl co-treated with 2,4,5,2',4',5'-hexachlorobiphenyl co-treated with PCB 180] results in decreased expression of AK1 mRNA (PMID 25510870)
- [2,4,4'-trichlorobiphenyl co-treated with 2,5,2',5'-tetrachlorobiphenyl co-treated with 2,4,5,2',5'-pentachlorobiphenyl co-treated with 2,2',3',4,4',5-hexachlorobiphenyl co-treated with 2,4,5,2',4',5'-hexachlorobiphenyl co-treated with PCB 180] results in decreased expression of AKAP10 mRNA (PMID 25510870)
- [2,4,4'-trichlorobiphenyl co-treated with 2,5,2',5'-tetrachlorobiphenyl co-treated with 2,4,5,2',5'-pentachlorobiphenyl co-treated with 2,2',3',4,4',5-hexachlorobiphenyl co-treated with 2,4,5,2',4',5'-hexachlorobiphenyl co-treated with PCB 180] results in increased expression of AKAP9 mRNA (PMID 25510870)
- [2,4,4'-trichlorobiphenyl co-treated with 2,5,2',5'-tetrachlorobiphenyl co-treated with 2,4,5,2',5'-pentachlorobiphenyl co-treated with 2,2',3',4,4',5-hexachlorobiphenyl co-treated with 2,4,5,2',4',5'-hexachlorobiphenyl co-treated with PCB 180] results in decreased expression of AKR1B7 mRNA (PMID 25510870)
- [2,4,4'-trichlorobiphenyl co-treated with 2,5,2',5'-tetrachlorobiphenyl co-treated with 2,4,5,2',5'-pentachlorobiphenyl co-treated with 2,2',3',4,4',5-hexachlorobiphenyl co-treated with 2,4,5,2',4',5'-hexachlorobiphenyl co-treated with PCB 180] results in decreased expression of AKR1C20 mRNA (PMID 25510870)
- [2,4,4'-trichlorobiphenyl co-treated with 2,5,2',5'-tetrachlorobiphenyl co-treated with 2,4,5,2',5'-pentachlorobiphenyl co-treated with 2,2',3',4,4',5-hexachlorobiphenyl co-treated with 2,4,5,2',4',5'-hexachlorobiphenyl co-treated with PCB 180] results in decreased expression of AKT3 mRNA (PMID 25510870)
- [2,4,4'-trichlorobiphenyl co-treated with 2,5,2',5'-tetrachlorobiphenyl co-treated with 2,4,5,2',5'-pentachlorobiphenyl co-treated with 2,2',3',4,4',5-hexachlorobiphenyl co-treated with 2,4,5,2',4',5'-hexachlorobiphenyl co-treated with PCB 180] results in increased expression of ALDH18A1 mRNA (PMID 25510870)
- [2,4,4'-trichlorobiphenyl co-treated with 2,5,2',5'-tetrachlorobiphenyl co-treated with 2,4,5,2',5'-pentachlorobiphenyl co-treated with 2,2',3',4,4',5-hexachlorobiphenyl co-treated with 2,4,5,2',4',5'-hexachlorobiphenyl co-treated with PCB 180] results in increased expression of ALG13 mRNA (PMID 25510870)
- [2,4,4'-trichlorobiphenyl co-treated with 2,5,2',5'-tetrachlorobiphenyl co-treated with 2,4,5,2',5'-pentachlorobiphenyl co-treated with 2,2',3',4,4',5-hexachlorobiphenyl co-treated with 2,4,5,2',4',5'-hexachlorobiphenyl co-treated with PCB 180] results in decreased expression of ALS2 mRNA (PMID 25510870)
- [2,4,4'-trichlorobiphenyl co-treated with 2,5,2',5'-tetrachlorobiphenyl co-treated with 2,4,5,2',5'-pentachlorobiphenyl co-treated with 2,2',3',4,4',5-hexachlorobiphenyl co-treated with 2,4,5,2',4',5'-hexachlorobiphenyl co-treated with PCB 180] results in decreased expression of AMER3 mRNA (PMID 25510870)
- [2,4,4'-trichlorobiphenyl co-treated with 2,5,2',5'-tetrachlorobiphenyl co-treated with 2,4,5,2',5'-pentachlorobiphenyl co-treated with 2,2',3',4,4',5-hexachlorobiphenyl co-treated with 2,4,5,2',4',5'-hexachlorobiphenyl co-treated with PCB 180] results in decreased expression of AMH mRNA (PMID 25510870)
- [2,4,4'-trichlorobiphenyl co-treated with 2,5,2',5'-tetrachlorobiphenyl co-treated with 2,4,5,2',5'-pentachlorobiphenyl co-treated with 2,2',3',4,4',5-hexachlorobiphenyl co-treated with 2,4,5,2',4',5'-hexachlorobiphenyl co-treated with PCB 180] results in decreased expression of ANGPTL3 mRNA (PMID 25510870)
- [2,4,4'-trichlorobiphenyl co-treated with 2,5,2',5'-tetrachlorobiphenyl co-treated with 2,4,5,2',5'-pentachlorobiphenyl co-treated with 2,2',3',4,4',5-hexachlorobiphenyl co-treated with 2,4,5,2',4',5'-hexachlorobiphenyl co-treated with PCB 180] results in decreased expression of ANK1 mRNA (PMID 25510870)
- [2,4,4'-trichlorobiphenyl co-treated with 2,5,2',5'-tetrachlorobiphenyl co-treated with 2,4,5,2',5'-pentachlorobiphenyl co-treated with 2,2',3',4,4',5-hexachlorobiphenyl co-treated with 2,4,5,2',4',5'-hexachlorobiphenyl co-treated with PCB 180] results in increased expression of ANKLE1 mRNA (PMID 25510870)
- [2,4,4'-trichlorobiphenyl co-treated with 2,5,2',5'-tetrachlorobiphenyl co-treated with 2,4,5,2',5'-pentachlorobiphenyl co-treated with 2,2',3',4,4',5-hexachlorobiphenyl co-treated with 2,4,5,2',4',5'-hexachlorobiphenyl co-treated with PCB 180] results in decreased expression of ANKRD12 mRNA (PMID 25510870)
- [2,4,4'-trichlorobiphenyl co-treated with 2,5,2',5'-tetrachlorobiphenyl co-treated with 2,4,5,2',5'-pentachlorobiphenyl co-treated with 2,2',3',4,4',5-hexachlorobiphenyl co-treated with 2,4,5,2',4',5'-hexachlorobiphenyl co-treated with PCB 180] results in decreased expression of ANKRD22 mRNA (PMID 25510870)
- [2,4,4'-trichlorobiphenyl co-treated with 2,5,2',5'-tetrachlorobiphenyl co-treated with 2,4,5,2',5'-pentachlorobiphenyl co-treated with 2,2',3',4,4',5-hexachlorobiphenyl co-treated with 2,4,5,2',4',5'-hexachlorobiphenyl co-treated with PCB 180] results in decreased expression of ANKRD34A mRNA (PMID 25510870)
- [2,4,4'-trichlorobiphenyl co-treated with 2,5,2',5'-tetrachlorobiphenyl co-treated with 2,4,5,2',5'-pentachlorobiphenyl co-treated with 2,2',3',4,4',5-hexachlorobiphenyl co-treated with 2,4,5,2',4',5'-hexachlorobiphenyl co-treated with PCB 180] results in decreased expression of ANKRD40 mRNA (PMID 25510870)
- [2,4,4'-trichlorobiphenyl co-treated with 2,5,2',5'-tetrachlorobiphenyl co-treated with 2,4,5,2',5'-pentachlorobiphenyl co-treated with 2,2',3',4,4',5-hexachlorobiphenyl co-treated with 2,4,5,2',4',5'-hexachlorobiphenyl co-treated with PCB 180] results in decreased expression of ANKS1B mRNA (PMID 25510870)
- [2,4,4'-trichlorobiphenyl co-treated with 2,5,2',5'-tetrachlorobiphenyl co-treated with 2,4,5,2',5'-pentachlorobiphenyl co-treated with 2,2',3',4,4',5-hexachlorobiphenyl co-treated with 2,4,5,2',4',5'-hexachlorobiphenyl co-treated with PCB 180] results in decreased expression of ANO10 mRNA (PMID 25510870)
- [2,4,4'-trichlorobiphenyl co-treated with 2,5,2',5'-tetrachlorobiphenyl co-treated with 2,4,5,2',5'-pentachlorobiphenyl co-treated with 2,2',3',4,4',5-hexachlorobiphenyl co-treated with 2,4,5,2',4',5'-hexachlorobiphenyl co-treated with PCB 180] results in decreased expression of ANO3 mRNA (PMID 25510870)
- [2,4,4'-trichlorobiphenyl co-treated with 2,5,2',5'-tetrachlorobiphenyl co-treated with 2,4,5,2',5'-pentachlorobiphenyl co-treated with 2,2',3',4,4',5-hexachlorobiphenyl co-treated with 2,4,5,2',4',5'-hexachlorobiphenyl co-treated with PCB 180] results in increased expression of ANTXR2 mRNA (PMID 25510870)
- [2,4,4'-trichlorobiphenyl co-treated with 2,5,2',5'-tetrachlorobiphenyl co-treated with 2,4,5,2',5'-pentachlorobiphenyl co-treated with 2,2',3',4,4',5-hexachlorobiphenyl co-treated with 2,4,5,2',4',5'-hexachlorobiphenyl co-treated with PCB 180] results in increased expression of AP4E1 mRNA (PMID 25510870)
- [2,4,4'-trichlorobiphenyl co-treated with 2,5,2',5'-tetrachlorobiphenyl co-treated with 2,4,5,2',5'-pentachlorobiphenyl co-treated with 2,2',3',4,4',5-hexachlorobiphenyl co-treated with 2,4,5,2',4',5'-hexachlorobiphenyl co-treated with PCB 180] results in decreased expression of APOD mRNA (PMID 25510870)
- [2,4,4'-trichlorobiphenyl co-treated with 2,5,2',5'-tetrachlorobiphenyl co-treated with 2,4,5,2',5'-pentachlorobiphenyl co-treated with 2,2',3',4,4',5-hexachlorobiphenyl co-treated with 2,4,5,2',4',5'-hexachlorobiphenyl co-treated with PCB 180] results in decreased expression of APOL8 mRNA (PMID 25510870)
- [2,4,4'-trichlorobiphenyl co-treated with 2,5,2',5'-tetrachlorobiphenyl co-treated with 2,4,5,2',5'-pentachlorobiphenyl co-treated with 2,2',3',4,4',5-hexachlorobiphenyl co-treated with 2,4,5,2',4',5'-hexachlorobiphenyl co-treated with PCB 180 co-treated with APP protein modified form] results in decreased expression of DLG4 protein (PMID 26480858)
- [2,4,4'-trichlorobiphenyl co-treated with 2,5,2',5'-tetrachlorobiphenyl co-treated with 2,4,5,2',5'-pentachlorobiphenyl co-treated with 2,2',3',4,4',5-hexachlorobiphenyl co-treated with 2,4,5,2',4',5'-hexachlorobiphenyl co-treated with PCB 180 co-treated with APP protein modified form] results in decreased expression of SYP protein (PMID 26480858)
- [2,4,4'-trichlorobiphenyl co-treated with 2,5,2',5'-tetrachlorobiphenyl co-treated with 2,4,5,2',5'-pentachlorobiphenyl co-treated with 2,2',3',4,4',5-hexachlorobiphenyl co-treated with 2,4,5,2',4',5'-hexachlorobiphenyl co-treated with PCB 180] results in decreased expression of AQP1 mRNA (PMID 25510870)
- [2,4,4'-trichlorobiphenyl co-treated with 2,5,2',5'-tetrachlorobiphenyl co-treated with 2,4,5,2',5'-pentachlorobiphenyl co-treated with 2,2',3',4,4',5-hexachlorobiphenyl co-treated with 2,4,5,2',4',5'-hexachlorobiphenyl co-treated with PCB 180] results in increased expression of ARFGAP1 mRNA (PMID 25510870)
- [2,4,4'-trichlorobiphenyl co-treated with 2,5,2',5'-tetrachlorobiphenyl co-treated with 2,4,5,2',5'-pentachlorobiphenyl co-treated with 2,2',3',4,4',5-hexachlorobiphenyl co-treated with 2,4,5,2',4',5'-hexachlorobiphenyl co-treated with PCB 180] results in increased expression of ARHGAP11A mRNA (PMID 25510870)
- [2,4,4'-trichlorobiphenyl co-treated with 2,5,2',5'-tetrachlorobiphenyl co-treated with 2,4,5,2',5'-pentachlorobiphenyl co-treated with 2,2',3',4,4',5-hexachlorobiphenyl co-treated with 2,4,5,2',4',5'-hexachlorobiphenyl co-treated with PCB 180] results in decreased expression of ARHGAP26 mRNA (PMID 25510870)
- [2,4,4'-trichlorobiphenyl co-treated with 2,5,2',5'-tetrachlorobiphenyl co-treated with 2,4,5,2',5'-pentachlorobiphenyl co-treated with 2,2',3',4,4',5-hexachlorobiphenyl co-treated with 2,4,5,2',4',5'-hexachlorobiphenyl co-treated with PCB 180] results in increased expression of ARHGEF15 mRNA (PMID 25510870)
- [2,4,4'-trichlorobiphenyl co-treated with 2,5,2',5'-tetrachlorobiphenyl co-treated with 2,4,5,2',5'-pentachlorobiphenyl co-treated with 2,2',3',4,4',5-hexachlorobiphenyl co-treated with 2,4,5,2',4',5'-hexachlorobiphenyl co-treated with PCB 180] results in decreased expression of ARHGEF33 mRNA (PMID 25510870)
- [2,4,4'-trichlorobiphenyl co-treated with 2,5,2',5'-tetrachlorobiphenyl co-treated with 2,4,5,2',5'-pentachlorobiphenyl co-treated with 2,2',3',4,4',5-hexachlorobiphenyl co-treated with 2,4,5,2',4',5'-hexachlorobiphenyl co-treated with PCB 180] results in decreased expression of ARHGEF37 mRNA (PMID 25510870)
- [2,4,4'-trichlorobiphenyl co-treated with 2,5,2',5'-tetrachlorobiphenyl co-treated with 2,4,5,2',5'-pentachlorobiphenyl co-treated with 2,2',3',4,4',5-hexachlorobiphenyl co-treated with 2,4,5,2',4',5'-hexachlorobiphenyl co-treated with PCB 180] results in decreased expression of ARHGEF38 mRNA (PMID 25510870)
- [2,4,4'-trichlorobiphenyl co-treated with 2,5,2',5'-tetrachlorobiphenyl co-treated with 2,4,5,2',5'-pentachlorobiphenyl co-treated with 2,2',3',4,4',5-hexachlorobiphenyl co-treated with 2,4,5,2',4',5'-hexachlorobiphenyl co-treated with PCB 180] results in increased expression of ARHGEF39 mRNA (PMID 25510870)
- [2,4,4'-trichlorobiphenyl co-treated with 2,5,2',5'-tetrachlorobiphenyl co-treated with 2,4,5,2',5'-pentachlorobiphenyl co-treated with 2,2',3',4,4',5-hexachlorobiphenyl co-treated with 2,4,5,2',4',5'-hexachlorobiphenyl co-treated with PCB 180] results in increased expression of ARHGEF7 mRNA (PMID 25510870)
- [2,4,4'-trichlorobiphenyl co-treated with 2,5,2',5'-tetrachlorobiphenyl co-treated with 2,4,5,2',5'-pentachlorobiphenyl co-treated with 2,2',3',4,4',5-hexachlorobiphenyl co-treated with 2,4,5,2',4',5'-hexachlorobiphenyl co-treated with PCB 180] results in increased expression of ARID1A mRNA (PMID 25510870)
- [2,4,4'-trichlorobiphenyl co-treated with 2,5,2',5'-tetrachlorobiphenyl co-treated with 2,4,5,2',5'-pentachlorobiphenyl co-treated with 2,2',3',4,4',5-hexachlorobiphenyl co-treated with 2,4,5,2',4',5'-hexachlorobiphenyl co-treated with PCB 180] results in increased expression of ARK2C mRNA (PMID 25510870)
- [2,4,4'-trichlorobiphenyl co-treated with 2,5,2',5'-tetrachlorobiphenyl co-treated with 2,4,5,2',5'-pentachlorobiphenyl co-treated with 2,2',3',4,4',5-hexachlorobiphenyl co-treated with 2,4,5,2',4',5'-hexachlorobiphenyl co-treated with PCB 180] results in decreased expression of ARL16 mRNA (PMID 25510870)
- [2,4,4'-trichlorobiphenyl co-treated with 2,5,2',5'-tetrachlorobiphenyl co-treated with 2,4,5,2',5'-pentachlorobiphenyl co-treated with 2,2',3',4,4',5-hexachlorobiphenyl co-treated with 2,4,5,2',4',5'-hexachlorobiphenyl co-treated with PCB 180] results in increased expression of ARSJ mRNA (PMID 25510870)
- [2,4,4'-trichlorobiphenyl co-treated with 2,5,2',5'-tetrachlorobiphenyl co-treated with 2,4,5,2',5'-pentachlorobiphenyl co-treated with 2,2',3',4,4',5-hexachlorobiphenyl co-treated with 2,4,5,2',4',5'-hexachlorobiphenyl co-treated with PCB 180] results in decreased expression of ART4 mRNA (PMID 25510870)
- [2,4,4'-trichlorobiphenyl co-treated with 2,5,2',5'-tetrachlorobiphenyl co-treated with 2,4,5,2',5'-pentachlorobiphenyl co-treated with 2,2',3',4,4',5-hexachlorobiphenyl co-treated with 2,4,5,2',4',5'-hexachlorobiphenyl co-treated with PCB 180] results in decreased expression of ARVCF mRNA (PMID 25510870)
- [2,4,4'-trichlorobiphenyl co-treated with 2,5,2',5'-tetrachlorobiphenyl co-treated with 2,4,5,2',5'-pentachlorobiphenyl co-treated with 2,2',3',4,4',5-hexachlorobiphenyl co-treated with 2,4,5,2',4',5'-hexachlorobiphenyl co-treated with PCB 180] results in decreased expression of ASB16 mRNA (PMID 25510870)
- [2,4,4'-trichlorobiphenyl co-treated with 2,5,2',5'-tetrachlorobiphenyl co-treated with 2,4,5,2',5'-pentachlorobiphenyl co-treated with 2,2',3',4,4',5-hexachlorobiphenyl co-treated with 2,4,5,2',4',5'-hexachlorobiphenyl co-treated with PCB 180] results in increased expression of ASF1B mRNA (PMID 25510870)
- [2,4,4'-trichlorobiphenyl co-treated with 2,5,2',5'-tetrachlorobiphenyl co-treated with 2,4,5,2',5'-pentachlorobiphenyl co-treated with 2,2',3',4,4',5-hexachlorobiphenyl co-treated with 2,4,5,2',4',5'-hexachlorobiphenyl co-treated with PCB 180] results in decreased expression of ASIC2 mRNA (PMID 25510870)
- [2,4,4'-trichlorobiphenyl co-treated with 2,5,2',5'-tetrachlorobiphenyl co-treated with 2,4,5,2',5'-pentachlorobiphenyl co-treated with 2,2',3',4,4',5-hexachlorobiphenyl co-treated with 2,4,5,2',4',5'-hexachlorobiphenyl co-treated with PCB 180] results in decreased expression of ASIC4 mRNA (PMID 25510870)
- [2,4,4'-trichlorobiphenyl co-treated with 2,5,2',5'-tetrachlorobiphenyl co-treated with 2,4,5,2',5'-pentachlorobiphenyl co-treated with 2,2',3',4,4',5-hexachlorobiphenyl co-treated with 2,4,5,2',4',5'-hexachlorobiphenyl co-treated with PCB 180] results in decreased expression of ASPA mRNA (PMID 25510870)
- [2,4,4'-trichlorobiphenyl co-treated with 2,5,2',5'-tetrachlorobiphenyl co-treated with 2,4,5,2',5'-pentachlorobiphenyl co-treated with 2,2',3',4,4',5-hexachlorobiphenyl co-treated with 2,4,5,2',4',5'-hexachlorobiphenyl co-treated with PCB 180] results in decreased expression of ASPH mRNA (PMID 25510870)
- [2,4,4'-trichlorobiphenyl co-treated with 2,5,2',5'-tetrachlorobiphenyl co-treated with 2,4,5,2',5'-pentachlorobiphenyl co-treated with 2,2',3',4,4',5-hexachlorobiphenyl co-treated with 2,4,5,2',4',5'-hexachlorobiphenyl co-treated with PCB 180] results in increased expression of ASPM mRNA (PMID 25510870)
- [2,4,4'-trichlorobiphenyl co-treated with 2,5,2',5'-tetrachlorobiphenyl co-treated with 2,4,5,2',5'-pentachlorobiphenyl co-treated with 2,2',3',4,4',5-hexachlorobiphenyl co-treated with 2,4,5,2',4',5'-hexachlorobiphenyl co-treated with PCB 180] results in increased expression of ASXL3 mRNA (PMID 25510870)
